Pathway: pyridoxine 5'-phosphate biosynthesis
Organism: Legionella pneumophila subsp. pneumophila (strain Philadelphia 1 / ATCC 33152 / DSM 7513)

Class: Cofactor biosynthesis

Sub-pathway: pyridoxine 5'-phosphate from D-erythrose 4-phosphate
Step 2 of 5: Erythronate-4-phosphate dehydrogenase, gene pdxB (lpg0918), UniProt Q5ZX15, EC 1.1.1.290
  4-phospho-D-erythronate + NAD(+) = (R)-3-hydroxy-2-oxo-4-phosphooxybutanoate + NADH + H(+) [RHEA:18829]
  Location: Cytoplasm
  Evidence for the pathway: by sequence model
Step 3 of 5: Phosphoserine aminotransferase, gene serC (lpg1418), UniProt Q5ZVM2, EC 2.6.1.52
  O-phospho-L-serine + 2-oxoglutarate = 3-phosphooxypyruvate + L-glutamate [RHEA:14329]
  4-(phosphooxy)-L-threonine + 2-oxoglutarate = (R)-3-hydroxy-2-oxo-4-phosphooxybutanoate + L-glutamate [RHEA:16573]
  Cofactors: pyridoxal 5'-phosphate
  Location: Cytoplasm
  Function: Catalyzes the reversible conversion of 3-phosphohydroxypyruvate to phosphoserine and of 3-hydroxy-2-oxo-4-phosphonooxybutanoate to phosphohydroxythreonine.
  Evidence for the pathway: by sequence model
Step 5 of 5: Pyridoxine 5'-phosphate synthase, gene pdxJ (lpg0946), UniProt Q3V870, EC 2.6.99.2
  3-amino-2-oxopropyl phosphate + 1-deoxy-D-xylulose 5-phosphate = pyridoxine 5'-phosphate + phosphate + 2 H2O + H(+) [RHEA:15265]
  Location: Cytoplasm
  Function: Catalyzes the complicated ring closure reaction between the two acyclic compounds 1-deoxy-D-xylulose-5-phosphate (DXP) and 3-amino-2-oxopropyl phosphate (1-amino-acetone-3-phosphate or AAP) to form pyridoxine 5'-phosphate (PNP) and inorganic phosphate.
  Evidence for the pathway: by sequence model
